Organism: Neospora caninum Liverpool
Source: Library of Apicomplexan Metabolic Pathways (LAMP)

Enzymes:
- Aspartate carbamoyltransferase; EC Number: 2.1.3.2; Gene id: NCLIV_043140
- Aspartate transaminase; EC Number: 2.6.1.1; Gene id: NCLIV_064760
- Aspartate-tRNA ligase; EC Number: 6.1.1.12; Gene id: NCLIV_022400
- Asparagine-tRNA ligase; EC Number: 6.1.1.22; Gene id: NCLIV_036250
- Adenylosuccinate synthase; EC Number: 6.3.4.4; Gene id: NCLIV_038330
- Asparagine synthase; EC Number: 6.3.5.4; Gene id: NCLIV_007860
- other listed genes: NC_LIV_tRNA_040005, NC_LIV_tRNA_100008, NC_LIV_tRNA_130011
- other listed genes: NC_LIV_tRNA_140005, NC_LIV_tRNA_140012
- other listed genes: NC_LIV_tRNA_010001, NC_LIV_tRNA_010002, NC_LIV_tRNA_010003
- other listed genes: NC_LIV_tRNA_100004, NC_LIV_tRNA_130008

Pathway name: Asparagine and aspartate metabolism

The asparagine and aspartate metabolism pathway for Neospora caninum is same as the pathway for Toxoplasma gondii and MPMP pathway for Plasmodium falciparum. The amino acids asparagine and aspartate are non-essential and de novo synthesised in both T. gondii and P. falciparum [1]. The enzyme aspartate transaminase present in this pathway can catalyse reversible conversion of glutamate and oxaloacetate to aspartate and 2-oxoglutarate depending on the availability of amino acids and TCA cycle intermediates. The enzyme asparagine synthase (.6.3.5.4) catalyses the conversion of aspartate to asparagine. The enzymes aspartate carbamoyltransferase and adenylosuccinate synthase catalyse synthesis of substrates for pyrimidine biosynthesis, N-carbamoyl-aspartate and adenylosuccinate respectively. All these enzymes present in T. gondii and P. falciparum are aslo present in N. caninum genome.
List of genes annotated as tRNA-Asp in N. caninum genome
List of genes annotated as tRNA-Asn in N. caninum genome

Sources and fates of metabolites:
- substrate L-Aspartate, from Host
- product Oxaloacetate, used in Tricarboxylic acid (TCA) cycle
- substrate L-Glutamine, from Glutamate metabolism
- product L-Glutamate, used in Glutamate metabolism
- substrate Carbamoylphosphate, from Nitrogen metabolism
- product N-Carbamoyl-L-aspartate, used in Pyrimidine metabolism
- substrate GTP, IMP, from Purine metabolism
- product Adenylosuccinate, used in Purine metabolism
- substrate 2-oxoglutarate, from Pyruvate metabolism, Tricarboxylic acid (TCA) cycle
- product L-Glutamate, used in Glutamate metabolism
